Pathway figure: Heterogeneity of glucose metabolism in HCC tissue and the mechanism of HBx‐induced glucose metabolic reprogramming to promote the generation of HCC stem cells
Paper: HBx Drives Liver Cancer Stem Cell Generation Through Stimulating Glucose Metabolic Reprogramming. Jinchen Liu, et al. J Cell Mol Med. 2025 Jul;29(14). PMC12301164, F9
Candidate Homo sapiens genes, from OCR of the figure and alias matching: EPCAM, CD44, CDH2, CDH1, SOX2, LDHA, PDK4, TNF, STAT3, NANOG, KLF4

Caption: The heterogeneity of glucose metabolism in HCC tissue and the mechanism of HBx‐induced glucose metabolic reprogramming to promote the generation of HCC stem cells. The metabolic heterogeneity of HCC tissue and cancer stem cells was shown. Because there are many types of cancer cells and they have different metabolic modes, they are affected by the tumour microenvironment under different conditions, which affects the metabolic modes of different cells in cancer tissues. First of all, tumour cells near blood vessels exhibit oxidative phosphorylation metabolism due to sufficient nutrients such as oxygen and glucose. However, when a tumour extends deeper and grows farther away from blood vessels, resulting in insufficient nutrients, tumour cells may observe a shift to glycolytic metabolism. Aerobic glycolysis remains even when exposed to oxygen. In addition, the rapid proliferation of cancer cells close to blood vessels will cause oxidative stress, resulting in increased mitochondrial autophagy and the production of a large amount of lactic acid can also provide metabolic raw materials for cancer cells in distant blood vessels, so metabolic reprogramming will occur in cancer cells. Second, the presence of a small number of malignant liver cells in tumour tissue also favours aerobic glycolysis because of their naive mitochondria, which also helps CSCs to rapidly proliferate, metastasise and invade (shown in the above image). In the development process of HCC, HBx expressed after HBV infection in hepatocytes acts on the PI3K/Akt signalling pathway, which not only promotes the malignant transformation of hepatocytes but also continuously activates the PI3K/Akt signalling pathway and promotes the expression of key enzymes (PKM2, LDHA, HK2, etc.) which regulate aerobic glycolysis after the occurrence of HCC. This induces a reprogramming of glucose metabolism (Warburg effect). This study found that the Warburg effect can stimulate the generation of LCSCs, which leads to drug resistance and recurrence of liver cancer (shown in the below image). 3PG, 3‐phosphoglycerate; Akt, protein kinase B; ALDH1A1, acetaldehyde dehydrogenase 1A1; AMPK, AMP‐activated protein kinase; ANGPTL4, angiopoietin‐like protein 4; B(1,3)PG, 1,3‐bisphosphoglycerate; c‐MYC, cellular‐myelocytomatosis viral oncogene; CSCs, cancer stem cells; DHAP, dihydroxyacetone phosphate; EMT, epithelial‐mesenchymal transition; GA3P, glyceraldehyde3‐phosphate; GLUTs, glucose transporter; HIF‐1α, hypoxia‐inducible factor‐1α; HK‐II, hexokinase II; IL‐6, interleukin‐6; KLF4, Kruppel‐like factor4; LDHA, lactate dehydrogenase; MCT4, monocarboxylic acid transporter 4; NF‐κB. nuclear factor kappa‐B; PDH, pyruvate dehydrogenase complex; PDK1, pyruvate dehydrogenase kinase 1; PDK4, pyruvate dehydrogenase kinase 4; PEP, phosphoenolpyruvate; PFK1, 6‐phosphofructokinase1; PGC‐1α, peroxisome proliferator‐activated receptor gamma coactivator 1‐alpha; PGK1, phosphoglycerate kinase 1; PI3K, phosphatidylinositol 3‐kinase; PKM2, pyruvate kinase 2; POU5F1(OCT3/4), POU class 5 homeobox 1(Octamer‐binding transcription factor 3/4); PPAR, peroxisome proliferators‐activated receptors; PPRE, peroxisome proliferator response element; PROM1, CD133; RXR, retinoid X receptor; SIRT1, sirtuin 1; Sox2, sex determining region Y‐box 2; STAT3, signal transducer and activator of transcription 3; TCA cycle, tricarboxylic acid cycle; TNFR1, tumour necrosis factor receptor 1; TNF‐α, tumour necrosis factor‐α
